A human disease entry

Genes:
  CLDN1 (claudin 1)

Pathways:
  Cell adhesion molecules (hsa04514)
  Tight junction (hsa04530)
  Leukocyte transendothelial migration (hsa04670)

Name of this disease: Neonatal ichthyosis-sclerosing cholangitis (NISCH) syndrome
KEGG disease H00742
Also called: Ichthyosis, leukocyte vacuoles, alopecia, and sclerosing cholangitis (ILVASC)
Category: Congenital malformation

Neonatal ichthyosis-sclerosing cholangitis (NISCH) syndrome is an autosomal recessive liver disease caused by mutations of Claudin-1, a tight-junction protein expressed in liver and skin. Patients present epidermal scaling, pruritus, and neonatal cholestatic jaundice. Alopecia is also seen and cholestasis often progresses to sclerosing cholangitis.

Classification:
  Human diseases in ICD-11 classification > 13 Diseases of the digestive system > Diseases of liver > DB96  Autoimmune liver disease

Cross-references:
  ICD-11: DB96.2Y
  MeSH: C564365
  OMIM: 607626

References:
  Paganelli M et al. Neonatal ichthyosis and sclerosing cholangitis syndrome: extremely variable liver disease severity from claudin-1 deficiency. J Pediatr Gastroenterol Nutr 53:350-4 (2011) doi:10.1097/MPG.0b013e3182169433
  Grosse B et al. Claudin-1 involved in neonatal ichthyosis sclerosing cholangitis syndrome regulates hepatic paracellular permeability. Hepatology 55:1249-59 (2012) doi:10.1002/hep.24761
  Carlton VE et al. Molecular basis of intrahepatic cholestasis. Ann Med 36:606-17 (2004) doi:10.1080/07853890410018916
